Organism: Brucella melitensis biotype 2 (strain ATCC 23457)

Sub-pathway: O-acetyl-L-homoserine from L-homoserine
Step 1 of 1: Homoserine O-acetyltransferase, gene metAA (BMEA_B0463), UniProt C0RL20, EC 2.3.1.31
  L-homoserine + acetyl-CoA = O-acetyl-L-homoserine + CoA [RHEA:13701]
  Location: Cytoplasm
  Evidence for the pathway: by sequence model

Pathway: L-methionine biosynthesis via de novo pathway (amino-acid biosynthesis) in Brucella melitensis biotype 2 (strain ATCC 23457).
